Sodium Nitrite
Homo sapiens, Comparative Toxicogenomics Database, MeSH D012977

Sodium Nitrite results in decreased activity of protein:
- ACHE, CAT, G6PD, GSR (PMID 26231821)

Sodium Nitrite results in increased secretion of protein:
- CXCL8, IL1B, IL6, TNF (PMID 16581224)

Sodium Nitrite results in increased activity of protein:
- ACP1, AMPD3, LDHB (PMID 26231821)

Sodium Nitrite results in increased expression of mRNA:
- CXCL8, IL1B, TNF (PMID 16581224)

Interactions in context:
- [Hypochlorous Acid co-treated with Sodium Nitrite] results in decreased activity of ACHE protein (PMID 12414318)
- [Hydrogen Peroxide co-treated with Sodium Nitrite] promotes the reaction [APP protein modified form binds to Heme] (PMID 25211009)

Effects on cell and tissue processes:
- Sodium Nitrite results in increased glutathione metabolic process, in Erythrocytes (PMID 26231821)
- [Sodium Nitrite results in increased glutathione metabolic process] which results in decreased abundance of Glutathione, in Erythrocytes (PMID 26231821)
- [Sodium Nitrite results in increased glutathione metabolic process] which results in increased abundance of Glutathione Disulfide, in Erythrocytes (PMID 26231821)
- Sodium Nitrite results in increased hemoglobin metabolic process, in Erythrocytes (PMID 26231821)
- Sodium Nitrite results in increased lipid oxidation, in Erythrocytes (PMID 26231821)
- [Sodium Nitrite results in increased lipid oxidation] which results in increased abundance of Malondialdehyde, in Erythrocytes (PMID 26231821)
- [[Hydrogen Peroxide co-treated with Sodium Nitrite] promotes the reaction [APP protein modified form binds to Heme]] which results in increased peptidyl-tyrosine modification (PMID 25211009)
- [[[Hydrogen Peroxide co-treated with Sodium Nitrite] promotes the reaction [APP protein modified form binds to Heme]] which results in increased peptidyl-tyrosine modification] which results in decreased protein homooligomerization (PMID 25211009)
- Sodium Nitrite results in decreased plasma membrane organization, in Erythrocytes (PMID 26231821)
- Sodium Nitrite results in decreased positive regulation of glutathione peroxidase activity, in Erythrocytes (PMID 26231821)
- Sodium Nitrite results in decreased positive regulation of hexokinase activity, in Erythrocytes (PMID 26231821)
- Sodium Nitrite results in increased positive regulation of hydrogen peroxide biosynthetic process, in Erythrocytes (PMID 26231821)
- Sodium Nitrite results in decreased positive regulation of P-type sodium:potassium-exchanging transporter activity, in Erythrocytes (PMID 26231821)
- Sodium Nitrite results in decreased positive regulation of superoxide dismutase activity, in Erythrocytes (PMID 26231821)
- Sodium Nitrite results in increased protein oxidation, in Erythrocytes (PMID 26231821)
